Regulog: CcpA - Streptococcaceae (part 1 of 2)
Species: Streptococcaceae
Database: RegPrecise 3
Biological process: Global catabolite repression
Effector: Fructose-1,6-bisphosphate; HPr, phosphocarrier protein
Regulator family: LacI
Regulator type: Transcription factor
Genomes: Streptococcus pyogenes M1 GAS (157 genes); Streptococcus pneumoniae TIGR4 (171 genes); Streptococcus agalactiae 2603V/R (145 genes); Streptococcus mutans UA159 (99 genes); Streptococcus uberis 0140J (139 genes); Lactococcus lactis subsp. cremoris SK11 (59 genes); Lactococcus lactis subsp. lactis Il1403 (54 genes); Streptococcus thermophilus CNRZ1066 (76 genes); Streptococcus mitis B6 (120 genes); Streptococcus sanguinis SK36 (133 genes); Streptococcus suis 05ZYH33 (173 genes); Streptococcus gordonii str. Challis substr. CH1 (134 genes); Streptococcus dysgalactiae subsp. equisimilis GGS_124 (157 genes); Streptococcus equi subsp. zooepidemicus MGCS10565 (144 genes); Streptococcus gallolyticus UCN34 (98 genes)
Most common sites: TTGTAAGGGTTATCAT, AAGAAAACGCTTTACA, ATAAAATCGCTTTCAA, ATGAAAGCGTTATAAT, ATGTAAACGATTACAA, ATTAAAAGGTTTATAA

Regulated gene orthologs, most conserved first:
- manL (PTS system, mannose-specific IIAB components): 15 of 15 genomes (SPy1738, SP_0284, SAG0361, SMU.1877, SUB1482, LACR_1863, L1762179, str0333, smi_0274, SSA_1918, SSU05_1778, SGO_1679, SDEG_1806, Sez_0423, GALLO_0350)
- raiA (Ribosome-associated protein Y): 15 of 15 genomes (SPy1613, SP_2206, SAG0338, SMU.500, SUB1375, LACR_0667, L32389, str0370, smi_2056, SSA_1834, SSU05_0439, SGO_0610, SDEG_1681, Sez_1545, GALLO_0504)
- coaA (Pantothenate kinase (EC 2.7.1.33)): 15 of 15 genomes (SPy1233, SP_0839, SAG0951, SMU.1126, SUB0955, LACR_1533, L66222, str0799, smi_0883, SSA_1033, SSU05_1088, SGO_1077, SDEG_1052, Sez_0931, GALLO_1139)
- ackA (Acetate kinase (EC 2.7.2.1)): 14 of 15 genomes (SPy0109, SP_2044, SMU.1978, SUB0126, LACR_2294, L0224, str1857, smi_0214, SSA_0192, SSU05_0135, SGO_1916, SDEG_0142, Sez_0124, GALLO_0095)
- ccpA (Carbon catabolism global transcriptional regulator CcpA, LacI family): 14 of 15 genomes (SPy0514, SP_1999, SAG0707, SMU.1591, SUB0536, LACR_1812, L0143, str0630, smi_0284, SSA_1576, SGO_0773, SDEG_0545, Sez_1410, GALLO_1582)
- pfk (6-phosphofructokinase (EC 2.7.1.11)): 14 of 15 genomes (SP_0896, SAG0940, SMU.1191, SUB1001, LACR_1457, L0002, str1197, smi_1004, SSA_0847, SSU05_0543, SGO_1340, SDEG_1095, Sez_0881, GALLO_0989)
- pyk (Pyruvate kinase (EC 2.7.1.40)): 14 of 15 genomes (SP_0897, SAG0941, SMU.1190, SUB1000, LACR_1456, L0003, str1196, smi_1005, SSA_0848, SSU05_0544, SGO_1339, SDEG_1094, Sez_0882, GALLO_0990)
- manM (PTS system, mannose-specific IIC component (EC 2.7.1.69)): 13 of 15 genomes (SPy1739, SP_0283, SAG0360, SMU.1878, LACR_1864, L146623, str0332, smi_0273, SSA_1919, SSU05_1779, SGO_1680, SDEG_1807, Sez_0422)
- manN (PTS system, mannose-specific IID component (EC 2.7.1.69)): 13 of 15 genomes (SPy1740, SP_0282, SAG0359, SMU.1879, LACR_1865, L147466, str0331, smi_0272, SSA_1920, SSU05_1780, SGO_1681, SDEG_1808, Sez_0421)
- pgm (Phosphoglucomutase (EC 5.4.2.2)): 12 of 15 genomes (SPy1224, SAG1066, SMU.1077, SUB0946, str0787, smi_1173, SSA_1204, SSU05_0686, SGO_1215, SDEG_1043, Sez_0941, GALLO_1123)
- ptsH (Phosphotransferase system, HPr-related protein): 12 of 15 genomes (SPy1373, SAG0821, SMU.674, SUB1223, str1265, smi_1045, SSA_0772, SSU05_1201, SGO_1556, SDEG_1421, Sez_0764, GALLO_0744)
- ptsI (Phosphoenolpyruvate-protein kinase, PTS system component (EC 2.7.3.9)): 12 of 15 genomes (SPy1372, SAG0822, SMU.675, SUB1222, str1264, smi_1046, SSA_0773, SSU05_1200, SGO_1555, SDEG_1420, Sez_0765, GALLO_0745)
- fruR (Fructose utilization transcriptional regulator FruR, DeoR family): 12 of 15 genomes (SPy0853, SAG1348, SMU.870, SUB0748, LACR_1031, L0031, str0399, SSU05_0822, SGO_1111, SDEG_0811, Sez_1106, GALLO_1319)
- fruB (1-phosphofructokinase (EC 2.7.1.56)): 12 of 15 genomes (SPy0854, SAG1347, SMU.871, SUB0749, LACR_1032, L0032, str0400, SSU05_0823, SGO_1112, SDEG_0812, Sez_1105, GALLO_1318)
- fruA (Fructose-specific PTS system, IIABC component (EC 2.7.1.69)): 12 of 15 genomes (SPy0855, SAG1346, SMU.872, SUB0750, LACR_1033, L185031, str0401, SSU05_0824, SGO_1113, SDEG_0813, Sez_1104, GALLO_1317)
- pepQ (Xaa-Pro dipeptidase (EC 3.4.13.9)): 11 of 15 genomes (SPy0513, SAG0706, SMU.1592, SUB0535, LACR_1813, L96847, str0629, SSA_1577, SSU05_1373, SGO_0771, SDEG_0544)
- acoA (Acetoin dehydrogenase E1 component alpha-subunit (EC 1.2.4.-)): 11 of 15 genomes (SPy1026, SAG0878, SMU.127, SUB1103, str1051, SSA_1178, SSU05_1841, SGO_1133, SDEG_1250, Sez_1222, GALLO_0867)
- acoB (Acetoin dehydrogenase E1 component beta-subunit (EC 1.2.4.-)): 11 of 15 genomes (SPy1028, SAG0879, SMU.128, SUB1102, str1050, SSA_1176, SSU05_1840, SGO_1132, SDEG_1249, Sez_1221, GALLO_0868)
- ptsG (PTS system glucose-specific EIICBA component (EC 2.7.1.69)): 11 of 15 genomes (SPy1986, SP_0758, SAG1959, SMU.2047, SUB0236, str0189, smi_1404, SSA_1809, SGO_0505, SDEG_0222, Sez_1783)
- rgfB (Exodeoxyribonuclease III (EC 3.1.11.2)): 11 of 15 genomes (SPy1985, SP_0760, SAG1958, SMU.2046c, SUB0237, str0193, smi_1403, SSA_1808, SGO_0506, SDEG_0223, Sez_1782)
- adhB1 (Alcohol dehydrogenase (EC 1.1.1.1)): 11 of 15 genomes (SPy0044, SP_0285, SAG0054, LACR_1990, L55758, str0880, smi_0275, SSA_1917, SSU05_0279, SDEG_0062, Sez_0046)
- pflA (Pyruvate formate-lyase activating enzyme (EC 1.97.1.4)): 11 of 15 genomes (SPy0379, SP_1976, SAG1398, SMU.1692, SUB0417, smi_0304, SSA_1749, SSU05_1667, SGO_1649, Sez_1625, GALLO_1781)
- treP (Trehalose-specific PTS system, IIABC components (EC 2.7.1.69)): 10 of 15 genomes (SPy2097, SP_1884, SAG0192, SMU.2038, SUB1763, SSA_1752, SSU05_0231, SGO_1653, SDEG_2069, GALLO_2175)
- treA (Trehalose-6-phosphate hydrolase (EC 3.2.1.93)): 10 of 15 genomes (SPy2096, SP_1883, SAG0193, SMU.2037, SUB1762, SSA_1751, SSU05_0230, SGO_1652, SDEG_2068, GALLO_2174)
- nanE (N-acetylmannosamine-6-phosphate 2-epimerase (EC 5.1.3.9)): 10 of 15 genomes (SPy0251, SP_1330, SAG0033, SUB1658, smi_0793, SSA_0071, SSU05_1402, SGO_0118, SDEG_1959, Sez_0245)
- manO (Putative regulator of the mannose operon, ManO): 10 of 15 genomes (SPy1741, SAG0358, LACR_1866, L148513, str0330, SSA_1921, SSU05_1781, SGO_1682, SDEG_1809, Sez_0420)
- glpK (Glycerol kinase (EC 2.7.1.30)): 10 of 15 genomes (SPy1684, SP_2186, SAG0273, SUB1433, smi_2035, SSA_1826, SSU05_0722, SGO_0632, SDEG_1742, Sez_1603)
- malE (Maltose/maltodextrin ABC transporter, substrate-binding protein): 10 of 15 genomes (SPy1294, SAG1441, SMU.1568, SUB1143, LACR_1853, L128695, SSA_1298, SDEG_1296, Sez_1257, GALLO_1399)
- malF (Maltose/maltodextrin ABC transporter, permease protein 1): 10 of 15 genomes (SPy1295, SAG1442, SMU.1569, SUB1144, LACR_1854, L128696, SSA_1299, SDEG_1297, Sez_1258, GALLO_1400)
- malG (Maltose/maltodextrin ABC transporter, permease protein 2): 10 of 15 genomes (SPy1296, SAG1443, SMU.1570, SUB1145, LACR_1855, L128697, SSA_1300, SDEG_1298, Sez_1259, GALLO_1401)
- pgi (Glucose-6-phosphate isomerase (EC 5.3.1.9)): 10 of 15 genomes (SPy0215, SMU.307, LACR_2470, L0012, smi_0157, SSA_2183, SSU05_2051, SGO_0154, SDEG_1988, GALLO_2098)
- sgaT (Ascorbate-specific PTS system, IIC component): 10 of 15 genomes (SPy0174, SAG1815, SMU.270, SUB1727, smi_0219, SSA_2093, SSU05_2063, SDEG_2013, Sez_0168, GALLO_2127)
- sgaB (Ascorbate-specific PTS system, IIB component (EC 2.7.1.69)): 10 of 15 genomes (SPy0175, SAG1814, SMU.271, SUB1726, smi_0220, SSA_2092, SSU05_2062, SDEG_2012, Sez_0169, GALLO_2126)
- sgaC (Ascorbate-specific PTS system, IIA component (EC 2.7.1.-)): 10 of 15 genomes (SPy0176, SAG1813, SMU.272, SUB1725, smi_0221, SSA_2091, SSU05_2061, SDEG_2011, Sez_0170, GALLO_2125)
- sgaH (3-keto-L-gulonate 6-phosphate decarboxylase (EC 4.1.1.85)): 10 of 15 genomes (SPy0177, SAG1812, SMU.273, SUB1724, smi_0222, SSA_2090, SSU05_2060, SDEG_2010, Sez_0171, GALLO_2124)
- sgaU (L-xylulose 5-phosphate 3-epimerase (EC 5.1.3.-)): 10 of 15 genomes (SPy0178, SAG1811, SMU.274, SUB1723, smi_0223, SSA_2089, SSU05_2059, SDEG_2009, Sez_0172, GALLO_2123)
- sgaE (L-ribulose-5-phosphate 4-epimerase (EC 5.1.3.4)): 10 of 15 genomes (SPy0179, SAG1810, SMU.275, SUB1722, smi_0224, SSA_2088, SSU05_2058, SDEG_2008, Sez_0173, GALLO_2122)
- glgC (Glucose-1-phosphate adenylyltransferase (EC 2.7.7.27)): 10 of 15 genomes (SP_1122, SUB0662, LACR_0724, L95975, smi_1165, SSA_0776, SSU05_1013, SGO_1553, SDEG_0720, GALLO_0783)
- glgA (Glycogen synthase, ADP-glucose transglucosylase (EC 2.4.1.21)): 10 of 15 genomes (SP_1124, SUB0664, LACR_0726, L98347, smi_1163, SSA_0778, SSU05_1015, SGO_1551, SDEG_0722, GALLO_0785)
- atpE (ATP synthase C chain (EC 3.6.3.14)): 10 of 15 genomes (SP_1514, SAG0857, SMU.1534, SUB0666, LACR_1939, L11729a, smi_1315, SSA_0782, SSU05_1178, SGO_1548)
- typA (GTP-binding protein TypA/BipA): 10 of 15 genomes (SAG0473, SMU.546, SUB1296, LACR_2298, str0729, SSA_0650, SSU05_0468, SGO_0669, SDEG_1513, Sez_0589)
- nanU (N-acetylneuraminate ABC transporter, substrate-binding protein): 9 of 15 genomes (SPy0252, SP_1683, SAG0034, SUB1655, smi_0603, SSA_0074, SGO_0120, SDEG_1958, Sez_0246)
- nanV (N-acetylneuraminate ABC transporter, permease protein 1): 9 of 15 genomes (SPy0254, SP_1682, SAG0035, SUB1657, smi_0604, SSA_0075, SGO_0121, SDEG_1957, Sez_0247)
- nanW (N-acetylneuraminate ABC transporter, permease protein 2): 9 of 15 genomes (SPy0255, SP_1681, SAG0036, SUB1656, smi_0605, SSA_0076, SGO_0122, SDEG_1956, Sez_0248)
- nanK (N-acetylmannosamine kinase (EC 2.7.1.60)): 9 of 15 genomes (SPy0258, SP_1324, SAG0040, SUB1652, smi_0798, SSA_0079, SGO_0125, SDEG_1952, Sez_0252)
- glpD (Alpha-glycerophosphate oxidase (EC 1.1.3.21)): 9 of 15 genomes (SPy1683, SP_2185, SAG0274, SUB1432, smi_2034, SSA_1827, SSU05_0723, SGO_0631, SDEG_1741)
- glpF (Glycerol uptake facilitator protein): 9 of 15 genomes (SPy1682, SP_2184, SAG0275, SUB1431, smi_2033, SSA_1828, SSU05_0724, SGO_0630, SDEG_1740)
- celR (Cellobiose utilization transcriptional regulator CelR, BglG family): 9 of 15 genomes (SPy1325, SP_0306, SMU.1599, SUB0530, SSU05_2076, SGO_1579, SDEG_1400, Sez_1282, GALLO_1212)
- fbaA (Fructose-bisphosphate aldolase class II (EC 4.1.2.13)): 9 of 15 genomes (SPy1889, SP_0605, LACR_2168, L0009, str1899, smi_0695, SGO_1745, SDEG_0336, Sez_1717)
- treR (Trehalose utilization transcriptional regulator TreR, GntR family): 9 of 15 genomes (SPy2099, SP_1885, SMU.2040, SUB1764, SSA_1753, SSU05_0232, SGO_1654, SDEG_2070, GALLO_2176)
- naoX (Predicted NADH oxidase): 9 of 15 genomes (SPy1150, SUB0877, str1281, smi_1390, SSA_1127, SSU05_0730, SGO_1167, SDEG_0909, GALLO_1130)
- bglH (6-phospho-beta-glucosidase (EC 3.2.1.86)): 9 of 15 genomes (SPy0574, SP_0578, SAG0791, LACR_1544, L89194, str1067, SSU05_1489, SDEG_0584, Sez_1374)
- pulA (Pullulanase (EC 3.2.1.41)): 9 of 15 genomes (SPy1972, SP_0268, SAG1216, smi_1848, SSA_0453, SSU05_2065, SDEG_0237, Sez_0820, GALLO_1462)
- arcA (Arginine deiminase (EC 3.5.3.6)): 9 of 15 genomes (SPy1547, SAG2163, SUB1328, L0329, SSA_0737, SSU05_0624, SGO_1593, SDEG_1548, Sez_0568)
- scrA (Sucrose-specific PTS system, IIABC component (EC 2.7.1.69)): 9 of 15 genomes (SP_1722, SAG1690, SMU.1841, str1734, smi_1615, SSA_0456, SSU05_1817, SGO_1857, GALLO_1892)
- pfl (Pyruvate formate-lyase (EC 2.3.1.54)): 9 of 15 genomes (SP_0459, SMU.402, LACR_0691, L57408, str1657, smi_1815, SSU05_0200, SGO_0247, GALLO_1953)
- glgD (Glucose-1-phosphate adenylyltransferase (EC 2.7.7.27)): 9 of 15 genomes (SP_1123, SUB0663, L97131, smi_1164, SSA_0777, SSU05_1014, SGO_1552, SDEG_0721, GALLO_0784)
- atpB (ATP synthase A chain (EC 3.6.3.14)): 9 of 15 genomes (SP_1513, SAG0858, SMU.1533, SUB0667, LACR_1938, smi_1314, SSA_0783, SSU05_1177, SGO_1547)
- atpF (ATP synthase B chain (EC 3.6.3.14)): 9 of 15 genomes (SP_1512, SAG0859, SMU.1532, SUB0668, LACR_1937, smi_1313, SSA_0784, SSU05_1176, SGO_1546)
- atpH (ATP synthase delta chain (EC 3.6.3.14)): 9 of 15 genomes (SP_1511, SAG0860, SMU.1531, SUB0669, LACR_1936, smi_1312, SSA_0785, SSU05_1175, SGO_1545)
- atpA (ATP synthase alpha chain (EC 3.6.3.14)): 9 of 15 genomes (SP_1510, SAG0861, SMU.1530, SUB0670, LACR_1935, smi_1311, SSA_0786, SSU05_1174, SGO_1544)
- atpG (ATP synthase gamma chain (EC 3.6.3.14)): 9 of 15 genomes (SP_1509, SAG0862, SMU.1529, SUB0671, LACR_1934, smi_1310, SSA_0787, SSU05_1173, SGO_1543)
- atpD (ATP synthase beta chain (EC 3.6.3.14)): 9 of 15 genomes (SP_1508, SAG0863, SMU.1528, SUB0672, LACR_1933, smi_1309, SSA_0788, SSU05_1172, SGO_1542)
- atpC (ATP synthase epsilon chain (EC 3.6.3.14)): 9 of 15 genomes (SP_1507, SAG0864, SMU.1527, SUB0673, LACR_1932, smi_1308, SSA_0789, SSU05_1171, SGO_1541)
- scrB (Sucrose-6-phosphate hydrolase (EC 3.2.1.26)): 9 of 15 genomes (SAG1691, SMU.1843, str1735, smi_1616, SSA_0455, SSU05_1818, SGO_1858, SDEG_1872, GALLO_1893)
- scrR (Sucrose operon repressor ScrR, LacI family): 9 of 15 genomes (SAG1692, SMU.1844, str1736, smi_1617, SSA_0454, SSU05_1819, SGO_1859, SDEG_1873, GALLO_1894)
- rheA (Cold-shock DEAD-box protein A): 8 of 15 genomes (SPy1415, SAG0777, SMU.611, SUB1250, SSU05_1574, SDEG_1455, Sez_0646, GALLO_0655)
- nanA (N-acetylneuraminate lyase (EC 4.1.3.3)): 8 of 15 genomes (SPy0257, SAG0039, SUB1653, smi_0608, SSA_0078, SGO_0124, SDEG_1953, Sez_0251)
- licT (Beta-glucoside bgl operon transcriptional antiterminator, BglG family): 8 of 15 genomes (SPy0571, SP_0576, SAG0789, LACR_1546, L0154, SSU05_1491, SDEG_0582, Sez_1377)
- eno (Enolase (EC 4.2.1.11)): 8 of 15 genomes (SPy0731, SP_1128, SAG0628, str0635, smi_1159, SSA_0886, SSU05_1503, SGO_1426)
- arcB (Ornithine carbamoyltransferase (EC 2.1.3.3)): 8 of 15 genomes (SPy1544, SAG2165, L0109, SSA_0738, SSU05_0626, SGO_1592, SDEG_1546, Sez_0570)
- scrK (Fructokinase (EC 2.7.1.4)): 8 of 15 genomes (SP_1721, SAG1689, SMU.1840, str1733, smi_1614, SSA_0457, SSU05_1816, GALLO_1891)
- apbE (Predicted thiamine biosynthesis lipoprotein): 8 of 15 genomes (SP_1470, SAG1081, SMU.1088, SUB0868, smi_1391, SGO_1168, SDEG_0897, GALLO_1031)
- glgB (1,4-alpha-glucan (glycogen) branching enzyme, GH-13-type (EC 2.4.1.18)): 8 of 15 genomes (SP_1121, SUB0661, smi_1166, SSA_0775, SSU05_1016, SGO_1554, SDEG_0719, GALLO_0782)
- glpF2 (Glycerol uptake facilitator protein): 8 of 15 genomes (SP_1491, SAG1732, SMU.396, SUB1573, smi_1347, SSU05_0268, SDEG_1908, GALLO_1958)
- yjgK (Conserved hypothetical protein): 8 of 15 genomes (SP_1327, SAG0037, SUB1654, smi_0796, SSA_0073, SGO_0119, SDEG_1955, Sez_0249)
- rpiA (Ribose 5-phosphate isomerase A (EC 5.3.1.6)): 7 of 15 genomes (SPy0889, SP_0828, SAG1183, str1121, SSA_1261, SGO_1265, Sez_1165)
- deoB (Phosphopentomutase (EC 5.4.2.7)): 7 of 15 genomes (SPy0890, SP_0829, SAG1182, str1120, SSA_1260, SGO_1264, Sez_1164)
- punA (Purine nucleoside phosphorylase (EC 2.4.2.1)): 7 of 15 genomes (SPy0892, SP_0831, SAG1180, str1117, SSA_1259, SGO_1263, Sez_1163)
- cas1 (CRISPR/Cas system-associated protein Cas1): 7 of 15 genomes (SPy1562, SAG0895, SMU.1404c, str0658, SGO_1380, Sez_0553, GALLO_1438)
- cas2 (CRISPR/Cas system-associated protein Cas2): 7 of 15 genomes (SPy1561, SAG0896, SMU.1403c, str0659, SGO_1379, Sez_0554, GALLO_1437)
- ldh (L-lactate dehydrogenase (EC 1.1.1.27)): 7 of 15 genomes (SPy1151, SP_1220, str1280, SSA_1221, SSU05_1076, SGO_1232, SDEG_0911)
- glcK (Glucokinase (EC 2.7.1.2)): 7 of 15 genomes (SPy1529, SP_0668, SMU.542, str0728, smi_1478, SDEG_1515, Sez_0587)
- bglP (Beta-glucoside-specific PTS system, IIBCA component (EC 2.7.1.69)): 7 of 15 genomes (SPy0572, SP_0577, SAG0790, L90678, SSU05_1490, SDEG_0583, Sez_1376)
- pepX (Xaa-Pro dipeptidyl-peptidase): 7 of 15 genomes (SPy1858, SMU.395, SUB1574, smi_1001, SSU05_0197, SDEG_1909, GALLO_1959)
- hcaR (Predicted NADH peroxidase transcriptional regulator): 7 of 15 genomes (SPy1680, SP_2187, SAG0277, smi_2036, SSU05_0721, SGO_0633, SDEG_1738)
- yuel (Conserved hypothetical protein): 7 of 15 genomes (SPy0729, SP_1127, SAG0627, str0634, smi_1160, SSA_0885, SGO_1427)
- yjbM (GTP pyrophosphokinase (EC 2.7.6.5)): 7 of 15 genomes (SP_1097, LACR_0408, smi_1182, SSA_1210, SSU05_1060, SGO_1222, Sez_1045)
- ppnK (Predicted inorganic polyphosphate/ATP-NAD kinase): 7 of 15 genomes (SP_1098, LACR_0409, smi_1181, SSA_1209, SSU05_1059, SGO_1221, Sez_1044)
- yjbO (Similar to ribosomal large subunit pseudouridine synthase D, Bacillus subtilis YjbO type): 7 of 15 genomes (SP_1099, LACR_0410, smi_1180, SSA_1208, SSU05_1058, SGO_1220, Sez_1043)
- lrgA (Antiholin-like protein LrgA): 7 of 15 genomes (SAG0184, SMU.575c, smi_0576, SSA_0842, SSU05_0265, SDEG_0332, GALLO_0983)
- lrgB (LrgA-associated membrane protein LrgB): 7 of 15 genomes (SAG0185, SMU.574c, smi_0577, SSA_0843, SSU05_0266, SDEG_0333, GALLO_0982)
- phnA (Zn-ribbon-containing protein involved in phosphonate metabolism): 6 of 15 genomes (SPy1277, SP_1602, SUB0993, smi_0673, SDEG_1091, Sez_0885)
- gatA (PTS system, galactose-specific IIA component (EC 2.7.1.69)): 6 of 15 genomes (SPy1711, SP_0645, SUB1460, smi_1022, SGO_1522, GALLO_0181)
- gatB (PTS system, galactose-specific IIB component (EC 2.7.1.69)): 6 of 15 genomes (SPy1710, SP_0646, SUB1459, smi_1023, SGO_1521, GALLO_0182)
- gatC (PTS system, galactose-specific IIC component (EC 2.7.1.69)): 6 of 15 genomes (SPy1709, SP_0647, SUB1458, smi_1024, SGO_1520, GALLO_0183)
- lacR2 (Lactose phosphotransferase system transcriptional regulator LacR, DeoR family): 6 of 15 genomes (SPy1712, SAG1936, SUB1461, SDEG_1767, Sez_0452, GALLO_0176)
- fdhC (Predicted formate transporter): 6 of 15 genomes (SPy1424, SUB1260, LACR_1054, L195318, SDEG_1466, Sez_0639)
- kduD (2-dehydro-3-deoxy-D-gluconate 5-dehydrogenase (EC 1.1.1.127)): 6 of 15 genomes (SPy0636, SAG0703, SUB1201, SSU05_1225, SDEG_1361, Sez_0691)
- hylD (PTS system, hyaluronate-oligosaccharide-specific IIA component (EC 2.7.1.69)): 6 of 15 genomes (SPy0634, SP_0321, SAG1902, SSU05_1221, SDEG_0648, Sez_1304)
- malX (Maltose/maltodextrin ABC transporter, substrate-binding protein): 6 of 15 genomes (SPy1306, SP_2108, smi_0133, SSU05_2133, SDEG_1305, Sez_1266)
- malC (Maltose/maltodextrin ABC transporter, permease protein 1): 6 of 15 genomes (SPy1301, SP_2109, smi_0132, SSU05_2134, SDEG_1303, Sez_1263)
- gabD (Succinate-semialdehyde dehydrogenase [NAD] (EC 1.2.1.24); Succinate-semialdehyde dehydrogenase [NADP+] (EC 1.2.1.16)): 6 of 15 genomes (SPy1067, SAG1124, SMU.2127, SUB1058, SDEG_1202, GALLO_0925)
- ropA (Cell division trigger factor (EC 5.2.1.8)): 6 of 15 genomes (SPy1896, SP_0400, SAG0105, SMU.91, SSU05_0328, SDEG_0327)
- galK (Galactokinase (EC 2.7.1.6)): 6 of 15 genomes (SP_1853, smi_0520, SSA_1008, SSU05_0360, SGO_0932, GALLO_0198)
- galT (Galactose-1-phosphate uridylyltransferase (EC 2.7.7.10)): 6 of 15 genomes (SP_1852, smi_0521, SSA_1009, SSU05_0361, SGO_0933, GALLO_0199)
- acuB (Acetoin utilization protein AcuB): 6 of 15 genomes (SP_0754, str0364, smi_1410, SSA_1724, SSU05_0655, SGO_1625)
- livJ (Branched-chain amino acid ABC transporter, substrate-binding protein): 6 of 15 genomes (SP_0749, str0359, smi_1415, SSA_1729, SSU05_1548, SGO_1630)
- livH (Branched-chain amino acid ABC transporter, permease protein 1): 6 of 15 genomes (SP_0750, str0360, smi_1414, SSA_1728, SSU05_1547, SGO_1629)
- livM (Branched-chain amino acid ABC transporter, permease protein 2): 6 of 15 genomes (SP_0751, str0361, smi_1413, SSA_1727, SSU05_1546, SGO_1628)
- livG (Branched-chain amino acid ABC transporter, ATP-binding protein 1): 6 of 15 genomes (SP_0752, str0362, smi_1412, SSA_1726, SSU05_1545, SGO_1627)
- livF (Branched-chain amino acid ABC transporter, ATP-binding protein 2): 6 of 15 genomes (SP_0753, str0363, smi_1411, SSA_1725, SSU05_1543, SGO_1626)
- bgaC (Beta-galactosidase (EC 3.2.1.23)): 6 of 15 genomes (SP_0060, SUB0042, smi_0079, SSA_0053, SSU05_0449, SGO_0043)
- agaB (Predicted galactosamine-specific PTS, EIIB component (EC 2.7.1.69)): 6 of 15 genomes (SP_0061, SUB0043, smi_0080, SSA_0054, SSU05_0450, SGO_0044)
- agaC (Predicted galactosamine-specific PTS, EIIC component (EC 2.7.1.69)): 6 of 15 genomes (SP_0062, SUB0044, smi_0081, SSA_0055, SSU05_0451, SGO_0045)
- agaD (Predicted galactosamine-specific PTS, EIID component (EC 2.7.1.69)): 6 of 15 genomes (SP_0063, SUB0045, smi_0082, SSA_0056, SSU05_0452, SGO_0046)
- agaE (Predicted galactosamine-specific PTS, EIIA component (EC 2.7.1.69)): 6 of 15 genomes (SP_0064, SUB0046, smi_0083, SSA_0057, SSU05_0453, SGO_0047)
- nanR (Sialic acid utilization transcriptional regulator NanR, RpiR family): 6 of 15 genomes (SP_1331, SAG0042, SUB1650, smi_0792, SSA_0081, SGO_0127)
- celB (Cellobiose-specific PTS, component EIIB): 6 of 15 genomes (SP_0305, SMU.1600, SUB0529, SGO_1580, SDEG_1401, GALLO_1213)
- celA (Cellobiose-specific PTS, component EIIA): 6 of 15 genomes (SP_0308, SMU.1598, SUB0531, SGO_1578, SDEG_1399, GALLO_1211)
- SP_0309 (Conserved hypothetical protein): 6 of 15 genomes (SP_0309, SMU.1597c, SUB0532, SGO_1577, SDEG_1398, GALLO_1210)
- celD (Cellobiose-specific PTS, component EIIC): 6 of 15 genomes (SP_0310, SMU.1596, SUB0533, SGO_1576, SDEG_1397, GALLO_1209)
- lacT (Predicted transcription antiterminator LacT, BglG family): 6 of 15 genomes (SP_1187, SUB0797, smi_1036, SSU05_1039, SGO_1515, GALLO_1046)
- lacF (Lactose-specific PTS system, IIA component (EC 2.7.1.69)): 6 of 15 genomes (SP_1186, SUB0798, smi_1037, SSU05_1038, SGO_1514, GALLO_1047)
- lacE (Lactose-specific PTS system, IIBC component (EC 2.7.1.69)): 6 of 15 genomes (SP_1185, SUB0799, smi_1038, SSU05_1037, SGO_1513, GALLO_1048)
- lacG (6-phospho-beta-galactosidase (EC 3.2.1.85)): 6 of 15 genomes (SP_1184, SUB0800, smi_1039, SSU05_1036, SGO_1512, GALLO_1049)
- fbp (Fructose-1,6-bisphosphatase, Bacillus type (EC 3.1.3.11)): 6 of 15 genomes (SAG0516, SUB0619, L54021, SSA_1056, SGO_0813, SDEG_0660)
- rbsR (Ribose utilization transcriptional regulator, LacI family): 6 of 15 genomes (SAG0119, SUB1312, LACR_1803, L0145, SDEG_1537, Sez_0468)
- rbsK (Ribokinase (EC 2.7.1.15)): 6 of 15 genomes (SAG0118, SUB1311, LACR_1802, L86157, SDEG_1536, Sez_0469)
- rbsD (Ribose ABC transport system, high affinity permease RbsD (TC 3.A.1.2.1)): 6 of 15 genomes (SAG0117, SUB1310, LACR_1801, L85737, SDEG_1535, Sez_0470)
- rbsA (Ribose ABC transport system, ATP-binding protein RbsA (TC 3.A.1.2.1)): 6 of 15 genomes (SAG0116, SUB1309, LACR_1800, L84240, SDEG_1534, Sez_0471)
- dhaK (Phosphoenolpyruvate-dihydroxyacetone phosphotransferase (EC 2.7.1.121), dihydroxyacetone binding subunit DhaK): 6 of 15 genomes (SAG1650, SUB0543, smi_1051, SSA_0049, SSU05_1957, SDEG_0556)
- dhaL (Phosphoenolpyruvate-dihydroxyacetone phosphotransferase (EC 2.7.1.121), ADP-binding subunit DhaL): 6 of 15 genomes (SAG1651, SUB0544, smi_1052, SSA_0050, SSU05_1958, SDEG_0557)
- dhaM (Phosphoenolpyruvate-dihydroxyacetone phosphotransferase (EC 2.7.1.121), subunit DhaM; DHA-specific IIA component): 6 of 15 genomes (SAG1652, SUB0545, smi_1053, SSA_0051, SSU05_1959, SDEG_0558)
- celX (Cellobiose-specific PTS system, IIA component (EC 2.7.1.69)): 5 of 15 genomes (SPy2052, SSA_0282, SGO_1791, SDEG_0172, Sez_1811)
- celY (Cellobiose-specific PTS system, cellobiose-specific IIB component (EC 2.7.1.69)): 5 of 15 genomes (SPy2051, SSA_0283, SGO_1790, SDEG_0173, Sez_1810)
- celZ (Cellobiose-specific PTS system, IIC component (EC 2.7.1.69)): 5 of 15 genomes (SPy2050, SSA_0284, SGO_1789, SDEG_0174, Sez_1809)
- SPy0256 (Conserved hypothetical protein): 5 of 15 genomes (SPy0256, SAG0038, smi_0607, SDEG_1954, Sez_0250)
